EC 1.14.14.127: methyl farnesoate epoxidase

Reaction catalysed:
- methyl (2E,6E)-farnesoate + reduced [NADPH--hemoprotein reductase] + O2 = juvenile hormone III + oxidized [NADPH--hemoprotein reductase] + H2O + H(+)
Other names: CYP15A1
Comments:
- A cytochrome P450 (heme-thiolate) protein.
- The enzyme, found in insects except for Lepidoptera (moths and butterflies) is specific for methyl farnesoate (cf. EC 1.14.14.128).
- Formerly EC 1.14.13.202.
Class: Oxidoreductases (EC 1.-.-.-) > Acting on paired donors, with incorporation or reduction of molecular oxygen. The oxygen incorporated need not be derived from O2 (EC 1.14.-.-) > With reduced flavin or flavoprotein as one donor, and incorporation of one atom of oxygen (EC 1.14.14.-)
Rhea reactions: methyl (2E,6E)-farnesoate + reduced [NADPH--hemoprotein reductase] + O2 = juvenile hormone III + oxidized [NADPH--hemoprotein reductase] + H2O + H(+) (RHEA:43728)
Cofactors recorded on its proteins: heme (1)

Swiss-Prot proteins (1 in 1 organisms):
- Diploptera punctata (Pacific beetle cockroach): CYP15A1 (Q6R7M4)
